Isopenicillin N synthase (SCATT_56830, UniProt F8JTW4)

Organism: not recorded

Reactions catalysed
delta-(L-2-Aminoadipyl)-L-cysteinyl-D-valine + Oxygen <=> Isopenicillin N + 2 Water